Pentaerythritol Tetranitrate
Homo sapiens, Comparative Toxicogenomics Database, MeSH D010417

Pentaerythritol Tetranitrate results in increased expression of mRNA:
- FTH1, HMOX1 (PMID 17641250)
